Automatic matches of the figure's words to Homo sapiens gene names (unchecked): AKT3, MTOR, ATG5

Caption: miRNA-145 inhibits myocardial infarction-induced apoptosis through autophagy by Akt3/mTOR signaling pathway in viv and in vitro. miRNA, microRNA; LC3, microtubule associated protein 1 light chain 3; Atg5, autophagy protein 5; Akt3, RAC-γ serine/threonine-protein kinase; mTOR, mechanistic target of rapamycin.
Paper: miRNA-145 inhibits myocardial infarction-induced apoptosis through autophagy via Akt3/mTOR signaling pathway in vitr and in vivo. Liqiu Yan, et al. Int J Mol Med. 2018 Sep;42(3):1537-1547. PMC6089768, F11
Pathway figure: miRNA-145 inhibits myocardial infarction-induced apoptosis through autophagy by Akt3/mTOR signaling pathway in viv and in vitro
